One subsystem of OptFlux repository model iFap484, a genome-scale metabolic model of Faecalibacterium prausnitzii: 1 reaction.

Boundary reactions, boundary, closed by default: D-Galactose_C6H12O6.

Subsystem: D-Galactose/Exchange